Automatic matches of the figure's words to Homo sapiens gene names (unchecked): CHRDL1, SLC26A4, GGPS1, PPP4R3B, IDI2

Caption: Biosynthesis of carotenoids in tomato chloroplast and chromoplast containing tissues and the conversion of endogenous metabolites to non‐endogenous ketocarotenoids. Abbreviations included for metabolites: MEP pathway‐methyl‐D‐erythritol 4‐phosphate pathway, IPP‐isopentenyl pyrophosphate, DMAPP‐dimethylallyl pyrophosphate, GGPP‐geranylgeranyl pyrophosphate, and ABA‐ abscisic acid. Enzymes: IDI 1 & 2, Isopentenyl diphosphate isomerase I and II; GGPPS, geranylgeranyl pyrophosphate synthases 1 & 2; PSY, phytoene synthase 1 & 2; PDS, phytoene desaturase; ZDS, ζ‐carotene desaturase; LCY‐b, Lycopene β‐cyclase; LCY‐e, lycopene ε‐cyclase; CYP97A29, P450‐type mono oxygen β ring carotenoid hydroxylase; CYP97C11, P450‐type mono oxygen ε ring carotenoid hydroxylase; CHY 1 & 2, β ring carotenoid hydroxylase; ZEP, zeaxanthin expoxidase; NXS, neoxanthin synthase; NCED1, 9‐cis‐epoxycarotenoid dioxygenase; CRTW & Z, β‐carotene 4, 4′ oxygenase and 3, 3′ hydroxylase respectively; CYC‐B, beta lycopene cyclase; CRTISO, plant carotene cis‐trans isomerase and Z‐ISO, 15‐cis‐zeta carotene isomerase.
Paper: The road to astaxanthin production in tomato fruit reveals plastid and metabolic adaptation resulting in an unintended high lycopene genotype with delayed over‐ripening properties. Eugenia M.A. Enfissi, et al. Plant Biotechnol J. 2019 Aug;17(8):1501-1513. PMC6662112, F1
Pathway figure: Biosynthesis of carotenoids in tomato chloroplast and chromoplast containing tissues and the conversion of endogenous metabolites to non‐endogenous ketocarotenoids
